Organism: Bacillus subtilis 168
Source: SubtiWiki

Genes in order:
1. yhjC (BSU_10460): unknown
2. yhjB (BSU_10450): unknown

Repressed by: codY
Activated by: comK

Operon: yhjC to yhjB operon
